# CFAP95
Organism: Homo sapiens
Identifier: Q5VTT2
Protein name: Cilia- and flagella-associated protein 95

Regulation collected from pathway and interaction resources:
1. AR (Androgen receptor) regulates transcription of CFAP95 [HTRIdb; PMID 20610535]
2. FOXP3 (Forkhead box protein P3) regulates transcription of CFAP95 [HTRIdb; PMID 20554955]

Intercellular roles and location: intracellular, plasma membrane, transmembrane